# Cybutryne
KEGG compound C10927
Also called: Irgarol 1051

Properties:
- Formula: C11H19N5S
- Exact mass: 253.1361
- Mol weight: 253.3671

Cross-references:
- CAS: 28159-98-0
- PubChem: 13110
- ChEBI: 5962
- NIKKAJI: J135.024B
